Pathway figure: Image of the potential transcription factors of GPX8
Paper: GPX8 is transcriptionally regulated by FOXC1 and promotes the growth of gastric cancer cells through activating the Wnt signaling pathway. Hong Chen, et al. Cancer Cell Int. 2020;20:596. PMC7735419, F4
Possible Homo sapiens genes, matched automatically to the figure's text: TCF3, TCF4, ZNF407, MAZ, ZNF732, GPX8, ATF1, CDX1, IRF7, IRF4, SPIB, SRY, SOX18, SOX12, SOX17, SCRT2, SCRT1, SATB1, CRX, EGR3, ELK1, FOXC1, HIC1
Possible Mus musculus genes, matched automatically to the figure's text: Tcf3, Tcf4, Maz, Gpx8, Atf1, Cdx1, Irf7, Irf4, Spib, Sry, Sox18, Sox12, Sox17, Scrt2, Scrt1, Satb1, Crx, Egr3, Elk1, Foxc1, Hic1

Caption: The image of the potential transcription factors of GPX8
